Egr1: innate immunity interactions
Curated in InnateDB. Organism: Mus musculus.

- Dmtf1 interacts with Egr1 (transcriptional regulation). chromatin immunoprecipitation assay, PMID 19816943
- Egr1 interacts with Alas1 (transcriptional regulation; Alas1 dna). chromatin immunoprecipitation assay, hepatoma cell line, PMID 21044876
- Egr1 interacts with Apcs (physical association). chromatin immunoprecipitation assay, stem cell, embryo, PMID 19417216
- Egr1 interacts with Cdk9 (physical association). chromatin immunoprecipitation assay, stem cell, embryo, PMID 15749018
- Egr1 interacts with Cdkn2a (transcriptional regulation). chromatin immunoprecipitation assay, fibroblast, embryo, PMID 21187408
- Egr1 interacts with Elk3 (physical association). unspecified method, PMID 11566878; chromatin immunoprecipitation assay, stem cell, embryo, PMID 19417216
- Egr1 interacts with Elk4 (physical association; Egr1 dna). electrophoretic mobility supershift assay, T cell, hybridoma cell line, PMID 12496415
- Egr1 interacts with Ephb1 (physical association). chromatin immunoprecipitation assay, stem cell, embryo, PMID 19417216
- Egr1 interacts with Gtf2b (physical association). chromatin immunoprecipitation assay, stem cell, embryo, PMID 15749018
- Egr1 interacts with Il13 (physical association; Il13 dna). chromatin immunoprecipitation assay, mast cell, bone marrow cell, PMID 21841136
- Egr1 interacts with Il4 (physical association; Il4 dna). chromatin immunoprecipitation assay, mast cell, bone marrow cell, PMID 21841136
- Egr1 interacts with Lhb (physical association; Lhb dna). unspecified method, PMID 16530935; chromatin immunoprecipitation assay, gonadotrophic cell, PMID 17244763
- Egr1 interacts with Lhb (transcriptional regulation; Lhb dna). chromatin immunoprecipitation assay, gonadotrophic cell, PMID 20149866
- Egr1 interacts with Myc (transcriptional regulation). chromatin immunoprecipitation assay, fibroblast, embryo, PMID 21187408
- Egr1 interacts with Nelf (physical association). chromatin immunoprecipitation assay, stem cell, embryo, PMID 15749018
- Egr1 interacts with Smad3 (physical association). anti tag coimmunoprecipitation, epithelial cell, ovary cell line, PMID 20149866
- Egr1 interacts with Srf (physical association). unspecified method, PMID 2513479; chromatin immunoprecipitation assay, stem cell, embryo, PMID 19417216; chromatin immunoprecipitation assay, stem cell, embryo, PMID 15749018; electrophoretic mobility supershift assay, T cell, hybridoma cell line, PMID 12496415
- Egr1 interacts with Srf (physical association; Egr1 dna). unspecified method, PMID 2513479; chromatin immunoprecipitation assay, stem cell, embryo, PMID 19417216; chromatin immunoprecipitation assay, stem cell, embryo, PMID 15749018; electrophoretic mobility supershift assay, T cell, hybridoma cell line, PMID 12496415
- Egr1 interacts with Tbp (physical association). chromatin immunoprecipitation assay, stem cell, embryo, PMID 15749018
- Egr1 interacts with Tnf (physical association; Tnf dna). unspecified method, PMID 18678874; chromatin immunoprecipitation assay, mast cell, bone marrow cell, PMID 21841136
- Egr1 physically interacts with Lhb (physical interaction; Lhb dna). chromatin immunoprecipitation assays, gonadotrophic cell, PMID 17244763
- Elk1 interacts with Egr1 (physical association). chromatin immunoprecipitation assay, stem cell, embryo, PMID 15749018; electrophoretic mobility supershift assay, T cell, hybridoma cell line, PMID 12496415
- Elk1 interacts with Egr1 (physical association; Egr1 dna). chromatin immunoprecipitation assay, stem cell, embryo, PMID 15749018; electrophoretic mobility supershift assay, T cell, hybridoma cell line, PMID 12496415
- LHB interacts with Egr1 (physical association; LHB dna). chromatin immunoprecipitation assay, gonadotrophic cell, PMID 20149866
- SMAD3 interacts with Egr1 (physical association; SMAD3 dna). anti tag coimmunoprecipitation, epithelial cell, ovary cell line, PMID 20149866
- SOCS1 physically interacts with Egr1 (physical interaction; SOCS1 dna). electrophoretic mobility supershift assay, macrophage, ascites, PMID 15545275
- Sp1 interacts with Egr1 (physical association). anti bait coimmunoprecipitation, duct epithelial cell, collecting duct cell line, PMID 12569082; affinity chromatography technology, PMID 12569082
- Stat1 interacts with Egr1 (physical association; Egr1 dna). chromatin immunoprecipitation assay, fibroblast, embryonic fibroblast cell line, PMID 24413774